CYP4F3 (Homo sapiens): relations recorded in Comparative Toxicogenomics Database
Gene-to-gene relations here were derived automatically, often by joining two papers through a shared chemical. They need not mean that one gene acts on the other.

CYP4F3 catalyses a step that precedes the step catalysed by CYP4A11 [PMID 2549038, 2836406, 9539102, 9799565, 23747687, 30259074].
CYP4F3 controls consumption of arachidonic acid [PMID 30259074].
CYP4F3 controls production of 19-hydroxy-5,8,11,14-eicosatetraenoic acid [PMID 30259074]; 20-HETE [PMID 30259074].
CYP4F3 is affected by (-)-demecolcine [PMID 23649840]; 17beta-estradiol [PMID 17982697]; 3,4-dichloroaniline [PMID 24172598]; Heliotrine [PMID 26100227]; N(alpha)-methyl-L-tryptophan [PMID 31054353]; Nicotine [PMID 23825647]; S-(1,2-dichlorovinyl)-L-cysteine [PMID 35811015]; Senkirkine [PMID 26100227]; Vincristine [PMID 23649840]; all-trans-retinoic acid [PMID 17218384, 19029204, 20036648, 33167477]; benzene [PMID 20036648]; benzo[a]pyrene [PMID 27901495, 32234424]; beta-naphthoflavone [PMID 28601433]; bisphenol A [PMID 21786754, 30903817]; butanal [PMID 26079696]; cadmium atom [PMID 21120746]; carbamazepine [PMID 17112801]; cisplatin [PMID 27392435]; copper(II) sulfate [PMID 19549813]; crocidolite asbestos [PMID 18687144, 25351596]; deoxynivalenol [PMID 28865950, 28935499]; diuron [PMID 24172598]; ethyl methanesulfonate [PMID 23649840]; formaldehyde [PMID 23649840, 28937961]; isotretinoin [PMID 20436886].
CYP4F3 is affected by lipopolysaccharide [PMID 35811015]; methotrexate [PMID 17400583]; methyl methanesulfonate [PMID 23649840]; obeticholic acid [PMID 27939613]; ozone [PMID 35430440]; paracetamol [PMID 22230336]; parathion [PMID 17982697]; phenobarbital [PMID 19084549]; phenol [PMID 19029204, 20036648]; rubiarbonone C [PMID 30259074]; silicon dioxide [PMID 25351596]; sodium arsenite [PMID 29301061]; sulforaphane [PMID 26833863, 31838189]; thapsigargin [PMID 19442820]; urethane [PMID 28818685]; valproic acid [PMID 29501571]; zearalenone [PMID 28865950, 28935499].